Capn8 (MGI:MGI:2181366)
Organism: Mus musculus
Type: Gene Ontology causal activity model

Annotated activities:
- Capn8 has calcium-dependent cysteine-type endopeptidase activity [PMID 17646163]
- Capn8 has identical protein binding; input Capn8 [PMID 17646163]
- Capn8 acts causally upstream of or within calcium-dependent self proteolysis [PMID 17646163]